Exploring the Therapeutic Potential of Oxo berberine Compound in Arcangelisia flava Root Extract for Breast Cancer Treatment: Metabolite Profiling, Pharmacological Network Analysis, and In Silico and In Vitro Evaluation
Exploring the Therapeutic Potential of Oxo berberine Compound in Arcangelisia flava Root Extract for Breast Cancer Treatment: Metabolite Profiling, Pharmacological Network Analysis, and In Silico and In Vitro Evaluation. Roihatul Mutiah, et al. Asian Pac J Cancer Prev. 2025;26(4). PMC12227979, F5

hsa04151 PI3K-Akt Signaling Pathway Involving 29 Potential Target Genes (highlighted in red) in Breast cancer treatment with Archangelesia flava root extract

Automatic matches of the figure's words to Homo sapiens gene names (unchecked): MTOR, EIF4E, TSC2, POR, RAC1, SYK, BCR, CD19, RBL2, BAD, NPB
